6-phosphofructokinase, liver type (gene PFKL, UniProt P17858, HMDBP00758, locus 21q22.3); also called PFK-B, Phosphofructo-1-kinase isozyme B, Phosphofructokinase 1, Phosphohexokinase

Organism: Homo sapiens
EC: 2.7.1.11
General function: Involved in 6-phosphofructokinase activity
Specific function: Catalyzes the third step of glycolysis, the phosphorylation of fructose-6-phosphate (F6P) by ATP to generate fructose-1,6-bisphosphate (FBP) and ADP.
Domains: PFK (PF00365)

Reactions:
reaction R03236 (experimental data)
reaction R03237 (experimental data)
reaction R03238 (experimental data)
reaction R03239 (experimental data)
reaction R04779 (experimental data)

Pathways:
Fructose and mannose metabolism (map00051); Fructose and mannose metabolism (map00051); Fructose intolerance, hereditary (SMP00725); Fructosuria (SMP00561); Galactose metabolism (map00052); Glucose-6-phosphate dehydrogenase deficiency (SMP00518); glycolysis; Glycolysis / Gluconeogenesis (map00010); HIF-1 signaling pathway (map04066); Pentose phosphate pathway (map00030); pentose phosphate pathway; Ribose-5-phosphate isomerase deficiency (SMP00519); Transaldolase deficiency (SMP00520); Warburg Effect (SMP00654)

Associated metabolites:
Fructose 6-phosphate; Fructose 1,6-bisphosphate; D-Tagatose 1,6-bisphosphate; D-Tagatose 6-phosphate; Magnesium; Cytidine triphosphate; Inosine triphosphate; Phosphoenolpyruvic acid; Uridine triphosphate; Uridine 5'-diphosphate; Adenosine triphosphate; Guanosine diphosphate; ADP; CDP; IDP; Beta-D-Fructose 6-phosphate

Gene Ontology:
Biological process: fructose 1,6-bisphosphate metabolic process; small molecule metabolic process; protein homotetramerization; response to glucose stimulus; glycolysis; protein oligomerization; fructose 6-phosphate metabolic process; negative regulation of insulin secretion
Cellular component: 6-phosphofructokinase complex
Component: protein complex; macromolecular complex; cytoplasm; intracellular part; 6-phosphofructokinase complex; cell part
Function: phosphotransferase activity, alcohol group as acceptor; transferase activity, transferring phosphorus-containing groups; transferase activity; catalytic activity; phosphofructokinase activity; 6-phosphofructokinase activity
Molecular function: fructose-6-phosphate binding; fructose binding; 6-phosphofructokinase activity; metal ion binding; ATP binding
Process: metabolic process; glycolysis; glucose catabolic process; small molecule metabolic process; alcohol metabolic process; monosaccharide metabolic process; hexose metabolic process; glucose metabolic process

References:
PMID 15489334, PMID 15592455, PMID 18669648, PMID 18691976, PMID 12665801, PMID 10830953, PMID 2533063, PMID 2139864